Organisms with evidence: Zea mays, Zea mays, Populus trichocarpa, Arabidopsis thaliana, Lupinus angustifolius, Oryza sativa, Pisum sativum, Vitis vinifera
Source: PlantCyc 17.0

Steps:
1. ammonium + L-glutamate + ATP => H+ + L-glutamine + ADP + phosphate (EC 6.3.1.2)
   enzyme: glutamine synthetase [Arabidopsis thaliana], encoded by AT1G66200, AT5G37600, AT3G17820, AT5G16570; located in cytosol; evidence: PMID 14757761. Note: Plants have two types of glutamine synthetase isoenzymes: one located in the cytosol (GS1) and the other in the chloroplast (GS2). The Arabidopsis GS1 is encoded by a small subfamily of five genes, whereas GS2 is encoded by a single gene. GS1 is the major form of glutamine synthetase detected in the root. In leaves, both GS1 and GS2 are abundant. Four genes encoding the cytosolic glutamine synthetase, GLN1;1, GLN1;2, GLN1;3 and GLN1;4 are expressed in the root but in different cell types. GLN1;1 and GLN1;4 have high substrate affinities. GLN1;2 and GLN1;3 have low substrate affinities. GLN1;1 is up-regulated under nitrogen limitation and down-regulated by ammonium excess. GLN1;4 is also up-regulated under nitrogen starvation but in less abundance than GLN1;1. On the other hand, GLN1;2 is up-regulated by ammonium. GLN1;3 is inhibited by a high concentration of glutamate.
   enzyme: glutamine synthetase [Arabidopsis thaliana], encoded by AT5G35630; evidence: PMID 15273293. Note: The enzyme is dual targeted to mitochondria and chloroplasts. Glutamine synthase (GS) activity was detected in highly purified Arabidopsis leaf mitochondria and in purified chloroplasts. The GS activity in light-adapted leaf mitochondrial was 4-fold higher than the leaf GS activity and the mitochondrial GS activity was dark-stable. Furthermore, both mitochondrial and chloroplastic GS activities were shown induced in response to CO2 limitation, a photorespiratory stress. In contrast, GS activity was absent in root mitochondria. All these support a role of the mitochondrial GS in photorespiratory ammonia re-fixation.
   enzyme: cytosolic glutamine synthetase [Solanum lycopersicum], gene not recorded. Note: A novel cytosolic glutamine synthetase was found to be induced in mesophyll tissues of PSt infested or phosphinothricin treated tomato leaves. The possible role for glutamine synthetase in nitrogen mobilization during infection was explored in this study.
2. 2-oxoglutarate + L-glutamine + 2 reduced ferredoxin [iron-sulfur] cluster + 2 H+ => 2 L-glutamate + 2 oxidized ferredoxin [iron-sulfur] cluster (EC 1.4.7.1)
   enzyme: glutamate synthase [Vitis vinifera], gene not recorded (protein glutamate synthase (ferredoxin-dependent)). Note: There are two isoforms of glutamate synthase in plants, a ferredoxin-dependent form and an NADH-dependent form. The two isoforms are distributed in different tissues and at different developmental stages [PMID 12231780, 15501908]. The ferredoxin-dependent isoform is the major enzymic form in green leaves. It is essential for the re-assimilation of ammonium released from photorespiration and from primary ammonium assimilation. Most reported plant ferredoxin-dependent isoforms are monomeric.
   enzyme: glutamate synthase (ferredoxin-dependent) [Arabidopsis thaliana], encoded by AT5G04140; evidence: PMID 9596633. Note: There are two genes in Arabidopsis encoding ferredoxin-dependent glutamate synthase. GLU1 is primarily expressed in the leaves and its expression is induced by light and sucrose, whereas GLU2 is preferentially expressed in roots. Both GLU1 and GLU2 have a chloroplast targetting signal. GLU1 plays a major role in assimilating the large amount of ammonia released from photorespiration and is also involved in primary nitrogen assimilation in leaves. GLU2 may be involved in primary nitrogen assimilation in roots. The GLU1 mutant which has drastically reduced leaf Fd-GOGAT activities is not viable under photorespiration conditions. The GLU1 mutant does not respond to exogenously supplied inorganic nitrogen under normal conditions.
3. L-glutamine + 2-oxoglutarate + NADH + H+ => 2 L-glutamate + NAD+ (EC 1.4.1.14)
   enzyme: glutamate synthase (NADH-dependent) [Lupinus angustifolius], gene not recorded; inhibited by L-aspartate (competitive), oxaloacetate (competitive), NAD+ (competitive), L-glutamate (competitive), L-asparagine (competitive); evidence: PMID 21790, 12231780, 15501908, 8453303. Note: There are two isoforms of glutamate synthase in plants, the ferredoxin- and NADH-dependent glutamate synthases. The two isoforms are distributed in different tissues and at different developmental stages[PMID 12231780, 15501908]. The NADH-dependent isoform was characterized from lupin root nodules. Studies of the homologous enzyme in alfalfa indicate that the NADH-dependent isoform plays a central role in the assimilation of symbiotically fixed nitrogen into amino acids in root nodules.

Genes (6): AT1G66200, AT5G37600, AT5G35630, AT3G17820, AT5G16570, AT5G04140

Pathway name: superpathway of ammonia assimilation (plants)

Identifier: PWY-3282
Pathway class: Ammonia Assimilation
Sub-pathways: ammonia assimilation cycle II; ammonia assimilation cycle I
Expected taxonomic range: Viridiplantae
References: PMID 11912240

Summary:
The primary nitrogen assimilation routes in photosynthetic eukaryotes and prokaryotes are nitrogen fixation, nitrate assimilation, and ammonia assimilation. Ammonia is liberated by photorespiration, protein and amino acid metabolism, and the breakdown of nitrogen transport compounds. The rate of ammonia generation during photorespiration is about 10 times the rate of nitrate assimilation. The ammonia released from photorespiration is immediately re-assimilated via the ammonia assimilation cycle. The net result of this cycle is the conversion of one molecule of ammonia to one molecule of glutamate at the expense of one ATP molecule. The pathway includes two steps catalyzed by glutamine synthetase (GS) and glutamate synthase (also known as glutamine oxoglutarate aminotansferase or GOGAT), and thus is often referred to as the GS/GOGAT pathway. Two types of GOGAT are known in photosynthetic organisms - NADH-dependent, and ferredoxin-dependent. NADH-GOGAT is found in the nucleus of vascular plants, fungi, and diatoms. The ferredoxin-dependent enzyme is only found in Cyanobacteria and photosynthetic eukaryotes. Plants possess both enzymes. An NADPH-dependent version of GOGAT is found in non-photosynthetic bacteria and archaea (see ammonia assimilation cycle III).
